CCAR1 (Homo sapiens): relations recorded in Comparative Toxicogenomics Database
This database curates links between chemicals and genes. Its gene-to-gene pairs are inferred by rule, often only because both genes are linked to the same chemical, so the cited papers may not show a direct effect.

CCAR1 changes the state of BID [PMID 21903591, 30769864]; CASP3 [PMID 21903591, 30769864]; IKBKG [PMID 32024692]; PTK2 [PMID 21903591, 30769864]; RELA [PMID 32024692].
CCAR1 controls expression of H2AX [PMID 30769864].
CCAR1 has its expression controlled by NOG [PMID 27188386].
CCAR1 has its state changed by ABCB1 [PMID 15861398, 21903591, 30769864]; ABCG2 [PMID 19232821, 21903591, 30769864]; AKR1B1 [PMID 21903591, 30769864, 37257577]; OGA; SLC22A4 [PMID 21903591, 30769864, 37453608]; SLC22A5 [PMID 21903591, 30769864, 37453608]; SLC29A4 [PMID 21903591, 30769864, 37453608]; SLC9A1 [PMID 21903591, 30769864].
CCAR1 is affected by Copper [PMID 24690739]; Delta(9)-tetrahydrocannabinol [PMID 16597638]; FR900359 [PMID 37730182]; Vincristine [PMID 23649840]; benzatropine [PMID 34122009]; bortezomib [PMID 21594647, 21903591]; cadmium atom [PMID 35301059]; caffeine [PMID 35688186]; cannabidiol [PMID 34122009]; clozapine [PMID 34122009]; curcumin [PMID 21594647]; cypermethrin [PMID 36063984]; dicrotophos [PMID 28302478]; disulfiram [PMID 24690739]; dorsomorphin [PMID 27188386]; doxorubicin [PMID 21903591, 23826121, 30769864]; emetine [PMID 19073175]; enzyme inhibitor [PMID 23301498]; hydroquinone O-beta-D-glucopyranoside [PMID 17103032]; ivermectin [PMID 32959892]; kojic acid [PMID 16595896]; methylmercury chloride [PMID 28001369]; nocodazole [PMID 19073175, 21903591]; paclitaxel [PMID 18058816]; ribonucleotide.
CCAR1 is affected by rotenone [PMID 29955902]; sodium arsenite [PMID 19073175]; sulindac sulfide [PMID 12734198]; sunitinib [PMID 31533062]; valproic acid [PMID 23179753, 24383497, 24935251, 26272509, 27188386, 29154799]; vorinostat [PMID 27188386].
CCAR1 is in a complex with ANAPC2; H2AX.